Relations of Homo sapiens LINC01252 in Comparative Toxicogenomics Database, through Pathway Commons

LINC01252 is affected by N,N-diethyl-m-toluamide [PMID 28991164]; fipronil [PMID 28991164]; gold molecular entity [PMID 34973136]; sodium arsenite [PMID 29301061]; thimerosal [PMID 27188386].